ADP-L-glycero-beta-D-manno-heptose biosynthesis in Helicobacter pylori (strain Shi470)

Class: Nucleotide-sugar biosynthesis

Sub-pathway: ADP-L-glycero-beta-D-manno-heptose from D-glycero-beta-D-manno-heptose 7-phosphate
Step 1 of 4: Bifunctional protein HldE, gene hldE (HPSH_02520), UniProt B2USX2, EC 2.7.1.167, 2.7.7.70
  D-glycero-beta-D-manno-heptose 7-phosphate + ATP = D-glycero-beta-D-manno-heptose 1,7-bisphosphate + ADP + H(+) [RHEA:27473]
  D-glycero-beta-D-manno-heptose 1-phosphate + ATP + H(+) = ADP-D-glycero-beta-D-manno-heptose + diphosphate [RHEA:27465]
  Evidence for the pathway: by sequence model
Step 3 of 4: Bifunctional protein HldE, gene hldE (HPSH_02520), UniProt B2USX2, EC 2.7.1.167, 2.7.7.70
  D-glycero-beta-D-manno-heptose 7-phosphate + ATP = D-glycero-beta-D-manno-heptose 1,7-bisphosphate + ADP + H(+) [RHEA:27473]
  D-glycero-beta-D-manno-heptose 1-phosphate + ATP + H(+) = ADP-D-glycero-beta-D-manno-heptose + diphosphate [RHEA:27465]
  Evidence for the pathway: by sequence model
